Organism: Escherichia coli str. K-12 substr. MG1655
Source: Abasy Atlas
Method: natural decomposition of the regulatory network into locally independent modules

Genes:
- ilvC
- ilvY: IlvY DNA-binding transcriptional dual regulator

Regulatory module: Module M29: branched-chain amino acid biosynthetic process
Enriched processes: branched-chain amino acid biosynthetic process (GO:0009082, q = 2.1e-02); isoleucine biosynthetic process (GO:0009097, q = 4.8e-02); valine biosynthetic process (GO:0009099, q = 4.8e-02)
